# CES2 (Cocaine esterase, O00748), Homo sapiens

Lipid metabolism enzyme curated in SwissLipids (SLP:000001424). Curated reactions: 3.

1. H2O + 2-(5Z,8Z,11Z,14Z)-eicosatetraenoylglycerol => (5Z,8Z,11Z,14Z)-eicosatetraenoate + glycerol + H+ (RHEA:26133)
2. H2O + 1-glyceryl-prostaglandin E2 => H+ + Prostaglandin E2 + glycerol (RHEA:48297)
3. H2O + 1-glyceryl-prostaglandin F2alpha => Prostaglandin F2 + glycerol + H+ (RHEA:48301)